S-adenosyl-L-methionine biosynthesis in Pediococcus pentosaceus (strain ATCC 25745 / CCUG 21536 / LMG 10740 / 183-1w)

Class: Amino-acid biosynthesis

Sub-pathway: S-adenosyl-L-methionine from L-methionine
Step 1 of 1: S-adenosylmethionine synthase, gene metK (PEPE_0641), UniProt Q03GG8, EC 2.5.1.6
  L-methionine + ATP + H2O = S-adenosyl-L-methionine + phosphate + diphosphate [RHEA:21080]
  Cofactors: Mg(2+), K(+)
  Location: Cytoplasm
  Function: Catalyzes the formation of S-adenosylmethionine (AdoMet) from methionine and ATP. The overall synthetic reaction is composed of two sequential steps, AdoMet formation and the subsequent tripolyphosphate hydrolysis which occurs prior to release of AdoMet from the enzyme.
  Evidence for the pathway: by sequence model
